Role of the microbiota in epithelial regulation of food allergy
Role of the Intestinal Epithelium and Its Interaction With the Microbiota in Food Allergy. Ayesha Ali, et al. Front Immunol. 2020;11:604054. PMC7750388, F2

Role of the microbiota in epithelial regulation of food allergy. Diet and the intestinal microbiota interact to produce the outgrowth or loss of certain bacterial genera in food allergy this can result in altered concentration of microbial ligands, such as TLR ligands, and small molecule metabolites that stimulate host epithelial and immune responses. CpG oligonucleotides from bacterial DNA bind epithelial TLR9 to increase expression of ZO-1 improving epithelial tight junction barrier integrity to antigen and reducing cytokine production from immune cells. A high-fiber diet leads to outgrowth of many fermenting Clostridial species and enable their production of short chain fatty acids (SCFAs), in particular butyrate, that act on the epithelium to induce goblet cell hyperplasia, increase antimicrobial proteins (Reg3β and γ), and reduce TLR4 expression. SCFAs also inhibit mast cell activation and favor the development of tolerogenic dendritic cells (DCs) and regulatory T cells and suppress the inflammatory DC-Th2-IgE pathway. A high-fat diet leads to increase in Bacteroidetes and Deltaproteobacteria and reduction in abundance of Prevoltellaceae. This microbial dysbiosis drives increased barrier permeability and antigen transfer to lamina propria cells by increasing Claudin2 and decreasing Occludin tight junction expression. The soluble microbial factors responsible for this epithelial change remain to be discovered.

Automatic matches of the figure's words to Mus musculus gene names (unchecked): Tlr9, oh, Reg3b, Tlr4
